Hypothalamic–pituitary–adrenal axis and adrenal steroidogenesis pathway
Protein Kinase A Signaling in Cortisol Production and Adrenal Cushing’s Syndrome. Abhishek Kumar, et al. Cells. 2026 Jan;15(1). PMC12785293, F1

Overview of the hypothalamic–pituitary–adrenal axis and adrenal steroidogenesis pathway. Corticotropin-releasing hormone (CRH) from the hypothalamus stimulates pituitary ACTH release, which activates cortisol synthesis in the adrenal cortex. The zoomed-in view illustrates key steroidogenic steps from cholesterol to cortisol and highlights the inhibitory sites of drugs targeting this pathway. Abbreviations: CYP11A1, cytochrome P450 family 11 subfamily A member 1; CYP17A1, cytochrome P450 family 17 subfamily A member 1; CYP21A2, cytochrome P450 family 21 subfamily A member 2; CYP11B1, cytochrome P450 family 11 subfamily B member 1; CYP11B2, cytochrome P450 family 11 subfamily B member 2; 3β-HSD2, 3β-hydroxysteroid dehydrogenase; DHEA, dehydroepiandrosterone; MIT, mitotane; KET, ketoconazole; L-KET, levoketoconazole; MET, metyrapone; OSI, osilodrostat; AMG, aminoglutethimide; ABI, abiraterone

Possible Homo sapiens genes, matched automatically to the figure's text: CRH, CYP11A1, CYP17A1, CYP21A2, CYP11B2
